Pathway figure: Identification of Key Metabolic Pathways and Biomarkers Underlying Flowering Time of Guar (Cyamopsis tetragonoloba (L.) Taub.) via Integrated Transcriptome-Metabolome Analysis
Paper: Identification of Key Metabolic Pathways and Biomarkers Underlying Flowering Time of Guar (Cyamopsis tetragonoloba (L.) Taub.) via Integrated Transcriptome-Metabolome Analysis. Elizaveta Grigoreva, et al. Genes (Basel). 2021 Jul;12(7):952. PMC8303896, F4

Caption: Putative transcripts involved in the phosphatidylinositol signaling pathway in guar based on homology with Arabidopsis thaliana on KEGG map obtained by Сlusterprofiler (pathway ath04070). The red-green scale is the mean value of log2fc. Green labels correspond to down-regulation in early flowering genotypes, red labels to up-regulated transcripts, grey labels to transcripts with no significant difference between conditions. The target metabolite is unphosphorylated myo-inositol marked by a circle.
